L-histidine biosynthesis in Dehalococcoides mccartyi (strain CBDB1)

Class: Amino-acid biosynthesis

Sub-pathway: L-histidine from 5-phospho-alpha-D-ribose 1-diphosphate
Step 1 of 9: ATP phosphoribosyltransferase regulatory subunit, gene hisZ (cbdbA829), UniProt Q3ZXL5
  Location: Cytoplasm
  Function: Required for the first step of histidine biosynthesis. May allow the feedback regulation of ATP phosphoribosyltransferase activity by histidine.
  Evidence for the pathway: by sequence model
Step 4 of 9: 1-(5-phosphoribosyl)-5-[(5-phosphoribosylamino)methylideneamino] imidazole-4-carboxamide isomerase, gene hisA (cbdbA1278), UniProt Q3ZYM9, EC 5.3.1.16
  1-(5-phospho-beta-D-ribosyl)-5-[(5-phospho-beta-D-ribosylamino)methylideneamino]imidazole-4-carboxamide = 5-[(5-phospho-1-deoxy-D-ribulos-1-ylimino)methylamino]-1-(5-phospho-beta-D-ribosyl)imidazole-4-carboxamide [RHEA:15469]
  Location: Cytoplasm
  Evidence for the pathway: by sequence model
Step 5 of 9: Imidazole glycerol phosphate synthase subunit HisF, gene hisF (cbdbA1057), UniProt Q3ZY29, EC 4.3.2.10
  5-[(5-phospho-1-deoxy-D-ribulos-1-ylimino)methylamino]-1-(5-phospho-beta-D-ribosyl)imidazole-4-carboxamide + L-glutamine = D-erythro-1-(imidazol-4-yl)glycerol 3-phosphate + 5-amino-1-(5-phospho-beta-D-ribosyl)imidazole-4-carboxamide + L-glutamate + H(+) [RHEA:24793]
  Location: Cytoplasm
  Function: IGPS catalyzes the conversion of PRFAR and glutamine to IGP, AICAR and glutamate. The HisF subunit catalyzes the cyclization activity that produces IGP and AICAR from PRFAR using the ammonia provided by the HisH subunit.
  Evidence for the pathway: by sequence model
Step 5 of 9: Imidazole glycerol phosphate synthase subunit HisH, gene hisH (cbdbA1060), UniProt Q3ZY50, EC 4.3.2.10, 3.5.1.2
  5-[(5-phospho-1-deoxy-D-ribulos-1-ylimino)methylamino]-1-(5-phospho-beta-D-ribosyl)imidazole-4-carboxamide + L-glutamine = D-erythro-1-(imidazol-4-yl)glycerol 3-phosphate + 5-amino-1-(5-phospho-beta-D-ribosyl)imidazole-4-carboxamide + L-glutamate + H(+) [RHEA:24793]
  L-glutamine + H2O = L-glutamate + NH4(+) [RHEA:15889]
  Location: Cytoplasm
  Evidence for the pathway: by sequence model
Step 6 of 9: Imidazoleglycerol-phosphate dehydratase, gene hisB (cbdbA824), UniProt Q3ZXL9, EC 4.2.1.19
  D-erythro-1-(imidazol-4-yl)glycerol 3-phosphate = 3-(imidazol-4-yl)-2-oxopropyl phosphate + H2O [RHEA:11040]
  Location: Cytoplasm
  Evidence for the pathway: by sequence model
Step 7 of 9: Histidinol-phosphate aminotransferase, gene hisC (cbdbA825), UniProt Q3ZXL8, EC 2.6.1.9
  L-histidinol phosphate + 2-oxoglutarate = 3-(imidazol-4-yl)-2-oxopropyl phosphate + L-glutamate [RHEA:23744]
  Cofactors: pyridoxal 5'-phosphate
  Evidence for the pathway: by sequence model
Step 9 of 9: Histidinol dehydrogenase, gene hisD (cbdbA826), UniProt Q3ZXL7, EC 1.1.1.23
  L-histidinol + 2 NAD(+) + H2O = L-histidine + 2 NADH + 3 H(+) [RHEA:20641]
  Cofactors: Zn(2+)
  Evidence for the pathway: by sequence model
